Organism: Geobacter lovleyi SZ
Source: RegPrecise 3
Regulator type: RNA regulatory element
Size: 6 genes in 2 operons
Method: comparative genomics reconstruction; positions are relative to the first gene's start codon

Regulated operons:
Operon thiED-thiC
  Element: CGTCGCCCTGGGGGA... at -167 (score 65.2)
  thiED (Glov_2763): Thiamin-phosphate pyrophosphorylase (EC 2.5.1.3) / Phosphomethylpyrimidine kinase (EC 2.7.4.7)
  thiC (Glov_2764): Thiamin biosynthesis protein ThiC
Operon thiS-thiG-thiE-COG1242
  Element: TAAACCGCTAGGGGA... at -154 (score 78.6)
  thiS (Glov_0035): Thiamine biosynthesis protein ThiS
  thiG (Glov_0036): Thiazole synthase
  thiE (Glov_0037): Thiamine monophosphate synthase
  COG1242 (Glov_0038): Predicted Fe-S oxidoreductase

Regulon: TPP regulon
Biological process: Thiamine biosynthesis
Effector: Thiamine pyrophosphate
Regulator family: RF00059
Regulog: TPP - Desulfuromonadales
